2-deoxy-D-ribose 1-phosphate degradation in Shewanella piezotolerans (strain WP3 / JCM 13877)

Class: Carbohydrate degradation

Sub-pathway: D-glyceraldehyde 3-phosphate and acetaldehyde from 2-deoxy-alpha-D-ribose 1-phosphate
Step 2 of 2: Deoxyribose-phosphate aldolase, gene deoC (swp_1229), UniProt B8CKI4, EC 4.1.2.4
  2-deoxy-D-ribose 5-phosphate = D-glyceraldehyde 3-phosphate + acetaldehyde [RHEA:12821]
  Location: Cytoplasm
  Evidence for the pathway: by sequence model
